cinnamaldehyde:NADP+ oxidoreductase (CoA-cinnamoylating)
KEGG reaction R02506

[Equation]
Cinnamaldehyde + CoA + NADP+ <=> Cinnamoyl-CoA + NADPH + H+

[Compounds]
- NADPH (C00005, C21H30N7O17P3)
- NADP+ (C00006, C21H29N7O17P3)
- CoA (C00010, C21H36N7O16P3S)
- H+ (C00080, H)
- Cinnamoyl-CoA (C00540, C30H42N7O17P3S)
- Cinnamaldehyde (C00903, C9H8O)

[Substrate-product pairs]
- NADPH / NADP+ (RC00001)
- CoA / Cinnamoyl-CoA (RC00004)
- Cinnamoyl-CoA / Cinnamaldehyde (RC00566)

[Pathways]
- Phenylpropanoid biosynthesis (map00940)
- Metabolic pathways (map01100)
- Biosynthesis of secondary metabolites (map01110)

[Enzymes]
- cinnamoyl-CoA reductase (EC 1.2.1.44)

[Orthologs]
- cinnamoyl-CoA reductase (CCR, K09753): Arabidopsis CCR1, AT1G51410, CCR2, AT5G19440

[Cross-references]
- RHEA: 10623
